Mathematical Modeling of the Phoenix Rising Pathway
Mathematical Modeling of the Phoenix Rising Pathway. Chad Liu, et al. PLoS Comput Biol. 2014 Feb;10(2):e1003461. PMC3916222, F2

Seventeen molecular interactions in apoptotic cells were considered in the model. The input of the model was radiation-induced activation of C3, C7, and NFκB. Through the pathway, the activated molecules could result in secretion of PGE2 into the cell's microenvironment. The secreted PGE2 may promote proliferation of stem cells, progenitor cells, and tumor cells in surrounding regions. The mathematical model was used to simulate the dynamics of PGE2 synthesis and how inhibitions of different molecular players in the pathway affected PGE2 synthesis.

Possible Homo sapiens genes, matched automatically to the figure's text: C3, C7, MT-CO2
